Enzymes necessary for local aldosterone synthesis are present in muscle-derived leukocytes
Myeloid cells are capable of synthesizing aldosterone to exacerbate damage in muscular dystrophy. Jessica A. Chadwick, et al. Hum Mol Genet. 2016 Dec 1;25(23):5167-5177. PMC6078642, F7

Enzymes necessary for local aldosterone synthesis are present in muscle-derived leukocytes. Schematic diagram depicting the aldosterone synthesis pathway and enzyme required for each step. Presence of each enzyme was confirmed by sequencing of RT-PCR products. Yellow star = detected in muscle cultures (myotubes generated from dystrophin-deficient mdx mouse neonatal myoblasts), green star = detected in immune cells (leukocytes isolated from C57BL/10 wild-type mice), and red star = detected in whole muscle tissue (diaphragm muscle tissue from dystrophin/utrophin-deficient double knockout dko mouse).

Automatic matches of the figure's words to Homo sapiens gene names (unchecked): STAR, CYP11A1, CYP11B2, CYP11B1
